Relations of Homo sapiens SEPHS1 in HumanCyc, through Pathway Commons
Pathway Commons derived these pairs by rule from the database's reactions. Any PMIDs belong to those reactions, and may not test the pair.

SEPHS1 catalyses a step that follows the step catalysed by SCLY.
SEPHS1 catalyses a step that precedes the step catalysed by AK1 [PMID 6461656, 8811175]; AK2; AK3; AK4; AK5 [PMID 6461656, 8811175, 9434148, 10215863]; AK7 [PMID 6461656, 8811175]; AK8; AMPD1 [PMID 1400401, 2345176, 6461656, 8811175]; AMPD2 [PMID 1400401, 2345176, 6461656, 7646062, 8811175, 15646034]; AMPD3 [PMID 1400401, 2345176, 6461656, 8811175]; NT5C1A [PMID 8967393, 11133996]; NT5C1B; NT5C2 [PMID 6461656, 8811175, 11133996]; NT5C3A; NT5E.